Candidate Homo sapiens genes, from OCR of the figure and alias matching: MAPKAP1, PDK1, AKT1, AKT2, PIK3R6, AKT3, MLST8, PIK3R4, SLC2A4, PIK3CB, PIK3R5, IRS4, PIK3CA, TYRP1, IRS1, RICTOR, PIK3CG, PIK3R3, MTOR, PIK3CD, TYR, IRS2

Caption: The role of lipotoxicity in promoting insulin resistance in skeletal muscle. Insulin upon binding to its receptor activates a signal transduction pathway culminating in the PDK1 and mTORC2-mediated phosphorylation and activation of AKT, which, by modulating its downstream effectors, promotes glucose uptake, glycolysis and glycogen synthesis in skeletal muscle. Diacylglycerol inhibits insulin signalling by activating protein kinase C θ (PKCθ) which phosphorylates insulin receptor substrate (IRS) on serine residues, thereby inhibiting it. Ceramide impedes insulin signalling via two separate mechanisms involving PKCζ-induced phosphorylation and protein phosphatase 2A (PP2A)-mediated dephosphorylating of AKT.
Paper: Mitochondrial (Dys)function and Insulin Resistance: From Pathophysiological Molecular Mechanisms to the Impact of Diet. Domenico Sergi, et al. Front Physiol. 2019;10:532. PMC6510277, F1
Pathway figure: Lipotoxicity in promoting insulin resistance in skeletal muscle
